valspodar
Rattus norvegicus, Comparative Toxicogenomics Database, MeSH C070272

Valspodar affects the activity of protein:
- Abcb1b (PMID 12626638)

Valspodar results in decreased activity of protein:
- Abcb1b (PMID 11934808)

Interactions in context:
- valspodar inhibits the reaction [ABCB1 protein results in decreased susceptibility to Cadmium] (PMID 21436125)
- valspodar inhibits the reaction [ABCB1 results in decreased susceptibility to Cadmium Chloride] (PMID 10636889)
- [valspodar results in decreased activity of ABCB1 protein] which results in decreased transport of Xanthenes (PMID 21436125)

Effects on cell and tissue processes:
- valspodar promotes the reaction [nickel chloride affects positive regulation of apoptotic process], in Kidney Tubules, Proximal, Cell Line (PMID 24448832)
- valspodar promotes the reaction [nickel chloride affects positive regulation of ceramide biosynthetic process], in Kidney Tubules, Proximal, Cell Line (PMID 24448832)
- valspodar results in decreased transepithelial transport, in Blood-Brain Barrier (PMID 26995013)
- [valspodar results in decreased transepithelial transport] which results in decreased transport of methoxyfenozide, in Blood-Brain Barrier (PMID 26995013)
